# antilisterial bacteriocin subtilosin biosynthesis protein AlbE
KEGG ortholog K27616
Symbol: albE

Functional classification
* KEGG Orthology (KO) > Not Included in Pathway or Brite > Unclassified: metabolism > Secondary metabolism

Genes in model organisms
* Bacillus subtilis subsp. subtilis 168: albE

Cross-references
* COG: COG0612

References
* Stein T et al. Subtilosin production by two Bacillus subtilis subspecies and variance of the sbo-alb cluster. Appl Environ Microbiol 70:2349-53 (2004) doi:10.1128/AEM.70.4.2349-2353.2004
* Zheng G et al. Genes of the sbo-alb locus of Bacillus subtilis are required for production of the antilisterial bacteriocin subtilosin. J Bacteriol 181:7346-55 (1999) doi:10.1128/JB.181.23.7346-7355.1999
